Pathway figure: Proteomics-guided metabolite supplementation strategy for arRP
Paper: Metabolite therapy guided by liquid biopsy proteomics delays retinal neurodegeneration. Katherine J. Wert, et al. EBioMedicine. 2020 Feb;52:102636. PMC7005447, F5
Possible Homo sapiens genes, matched automatically to the figure's text: HK2, PFKL, ENO1, PKM, PDHA1, FASN, GOT1, MDH1, CS, C2, ACO2, IDH1, SDHA, SUCLA2, OGDH
Possible Mus musculus genes, matched automatically to the figure's text: Hk2, Pfkl, Eno1, Pkm, Pdha1, Fasn, Got1, Mdh1, Cs, C2, Aco2, Idh1, Sdha, Sucla2, Ogdh

Caption: Proteomics-guided metabolite supplementation strategy for arRP. Metabolic pathway diagram highlighting identified significantly elevated metabolic proteins in the Pde6ɑD670G vitreous (red text). Metabolites are represented by blue text. Affected pathways include the TCA cycle, glycolysis, and oxidative phosphorylation (OXPHOS; magenta text). The metabolite/dietary therapies are highlighted in yellow.
